Relations of Homo sapiens RMDN1 in Comparative Toxicogenomics Database, through Pathway Commons
Pathway Commons computed the links between genes from records about chemicals. Many just mean that two genes share a chemical or a treatment in the cited papers.

RMDN1 has its expression controlled by INS [PMID 28628672].
RMDN1 is affected by (-)-epigallocatechin 3-gallate [PMID 22079256]; 17beta-hydroxy-17-methylestra-4,9,11-trien-3-one [PMID 17440980]; 3-isobutyl-1-methyl-7H-xanthine [PMID 28628672]; 4,4'-sulfonyldiphenol [PMID 34186270]; Aflatoxin B2 alpha [PMID 30157460]; Bisphenol B [PMID 34186270]; Resveratrol [PMID 23557933]; aflatoxin B1 [PMID 27153756, 30157460]; bisphenol A [PMID 28628672, 34186270]; bisphenol F [PMID 28628672, 34186270]; cadmium atom [PMID 24376830]; cobalt dichloride [PMID 19376846]; copper(II) sulfate [PMID 19549813]; cyclosporin A [PMID 25562108]; dexamethasone [PMID 28628672]; dicrotophos [PMID 28302478]; indometacin [PMID 28628672]; isotretinoin [PMID 20436886]; ivermectin [PMID 32959892]; methylmercury chloride [PMID 28001369]; methylparaben [PMID 31745603]; paracetamol [PMID 21420995]; perfluorooctanoic acid [PMID 26879310]; potassium chromate [PMID 22079256]; sunitinib [PMID 31533062].
RMDN1 is affected by valproic acid [PMID 23179753, 25979313, 28001369]; vorinostat [PMID 27188386].